Candidate Homo sapiens genes, from OCR of the figure and alias matching: TLR4, MYD88, IRAK4

Caption: Binding of miR-93-5p to TLR4 (a), IRAK4 (b) and IL-8 (c) mRNAs: effects on the TLR4/NFκB pathway and IL-8 production. This proposed mechanism of action is based on the studies published by Fabbri et al. [85], Gao et al. [93], Xu et al. [94], and Tian et al. [95]
Paper: Future Perspectives on Targeting the Activated TLR4/NFκB Pathway in Cystic Fibrosis: A Possible Interplay Between Ethnopharmacology and microRNA Therapeutics. Roberto Gambari, et al. Molecules. 2025 Nov;30(21). PMC12608452, F3
Pathway figure: Binding of miR-93-5p to TLR4 (a), IRAK4 (b) and IL-8 (c) mRNAs: effects on the TLR4/NFKB pathway and IL-8 production
